MNXR145764: NAD+ nucleosidase, mitochondrial

Reaction: ADP-beta-D-ribose [side 1] + nicotinamide [side 1] = H(+) [side 1] + NAD(+) [side 1] + H2O [side 2]
Mass and charge balanced. Transport between compartments.
Compounds:
- ADP-beta-D-ribose (MNXM1104545; chebi:191409), C15H23N5O14P2, charge 0, SMILES NC1=C2N=CN([C@@H]3O[C@H](COP(=O)(O)OP(=O)(O)OC[C@H]4O[C@@H](O)[C@H](O)[C@@H]4O)[C@@H](O)[C@H]3O)C2=NC=N1
- nicotinamide (MNXM216; chebi:17154), C6H6N2O, charge 0, SMILES NC(=O)C1=CC=CN=C1
- H(+) (MNXM1; mnx:PROTON), H, charge 1, SMILES [H+]
- NAD(+) (MNXM8; chebi:57540), C21H26N7O14P2, charge -1, SMILES NC(=O)C1=CC=C[N+]([C@@H]2O[C@H](COP(=O)([O-])OP(=O)([O-])OC[C@H]3O[C@@H](N4C=NC5=C4N=CN=C5N)[C@H](O)[C@@H]3O)[C@@H](O)[C@H]2O)=C1
- H2O (WATER; mnx:WATER), H2O, charge 0, SMILES [H]O[H]

The same reaction in each source database:
- ModelSEED rxn13106 (NAD+ nucleosidase, mitochondrial; NAD+ nucleosidase; U106): H2O [inside] + NAD [outside] = H+ [inside] + Nicotinamide [outside] + ADPribose [outside]
